chromobox protein 5
KEGG ortholog K11587
Symbol: CBX5, HP1A

[Functional classification]
* KEGG Orthology (KO) > Brite Hierarchies > Protein families: genetic information processing > Chromosome and associated proteins
* Chromosome and associated proteins > Eukaryotic type > Heterochromatin formation proteins > HP1 (heterochromatin protein 1)

[Genes in model organisms]
* Homo sapiens (human): CBX5
* Mus musculus (house mouse): Cbx5
* Drosophila melanogaster (fruit fly): Su(var)205
* Rattus norvegicus (rat): Cbx5
* Danio rerio (zebrafish): cbx5

[References]
* Dawson MA et al. JAK2 phosphorylates histone H3Y41 and excludes HP1alpha from chromatin. Nature 461:819-22 (2009) PMID:19783980
* Dinant C and Luijsterburg MS. The emerging role of HP1 in the DNA damage response. Mol Cell Biol 29:6335-40 (2009) PMID:19805510
